Reaction: alpha-Methyl-D-glucopyranoside + alpha-Cyclodextrin <-> Methanol + Maltodextrin (SABIO-RK)
MetaNetX Reaction: MNXR129904

Bacillus circulans: cyclomaltodextrin glucanotransferase (EC 2.4.1.19), cgt (P43379). Source: Hydrophobic Amino Acid Residues in the Acceptor Binding Site Are Main Determinants for Reaction Mechanism and Specificity of Cyclodextrin-glycosyltransferase (PMID 11555657).
  alpha-Methyl-D-glucopyranoside + alpha-Cyclodextrin => Maltodextrin + Methanol; rate law Ternary Complex Mechanism; recombinant; pH 6, 50 °C; Km(alpha-Methyl-D-glucopyranoside) 0.0085 ± 0.0022 M, Vmax 0.0049 ± 0.0001267 katal g^-1, Km(alpha-Cyclodextrin) 0.00015 ± 4e-05 M, Km(alpha-Methyl-D-glucopyranoside) 0.0181 ± 0.0014 M, Km(alpha-Cyclodextrin) 0.00032 ± 2e-05 M
  alpha-Cyclodextrin + alpha-Methyl-D-glucopyranoside => Maltodextrin + Methanol
  alpha-Cyclodextrin + alpha-Methyl-D-glucopyranoside => Methanol + Maltodextrin
  alpha-Methyl-D-glucopyranoside + alpha-Cyclodextrin => Maltodextrin + Methanol
  alpha-Methyl-D-glucopyranoside + alpha-Cyclodextrin => Methanol + Maltodextrin
Thermoanaerobacterium thermosulfurigenes: cyclomaltodextrin glucanotransferase (EC 2.4.1.19), amyA (P26827). Source: Thermoanaerobacterium thermosulfurigenes cyclodextrin glycosyltransferase (PMID 12492486).
  alpha-Cyclodextrin + alpha-Methyl-D-glucopyranoside => Maltodextrin + Methanol; rate law Ternary Complex Mechanism; recombinant; pH 6, 60 °C; Km(alpha-Cyclodextrin) 0.0011 ± 0.0001 M, Km(alpha-Methyl-D-glucopyranoside) 0.011 ± 0.002 M, concentration(alpha-Cyclodextrin) 0 to 0.01 M, Km(alpha-Cyclodextrin) 0.0006 ± 0.0001 M, kcat 1586 ± 48 s^-1, concentration(unknown compound) 5e-05 to 0.0002 mg/ml, concentration(alpha-Methyl-D-glucopyranoside) 0 to 0.2 M, Km(alpha-Methyl-D-glucopyranoside) 0.02 ± 0.002 M